Regulator: SOX9
Type: protein
Organism: Homo sapiens
Identifier: P48436
Protein name: Transcription factor SOX-9

Targets:
SOX9 up-regulates the activity of MITF by binding. PMID 20530484
SOX9 up-regulates the activity of OTX2 by binding. PMID 20530484
SOX9 increases the expression of BEST1 by transcriptional regulation (indirect). PMID 20530484
SOX9 increases the expression of CDKN1A by transcriptional regulation (indirect). PMID 19273910
SOX9 increases the expression of COL11A2 by transcriptional regulation (indirect). PMID 10980415
SOX9 increases the expression of COL2A1 by transcriptional regulation (indirect). PMID 10980415
SOX9 increases the expression of COL9A2 by transcriptional regulation (indirect). PMID 10980415
SOX9 increases the expression of DCC by transcriptional regulation (indirect). PMID 19745029
SOX9 represses the expression of CDX2 by transcriptional regulation (indirect). PMID 15240568
SOX9 represses the expression of CEBPB by transcriptional regulation (indirect). PMID 19254573
SOX9 down-regulates CEBPB by transcriptional regulation (indirect). PMID 19254573
SOX9 represses the expression of CEBPD by transcriptional regulation. PMID 19254573
SOX9 represses the expression of PRAME by transcriptional regulation (indirect). PMID 19273910